MNXR204171: reaction in the MetaNetX namespace

Reaction: (9Z)-octadecenoyl-CoA (MNXM1364155) + Lysophosphatidic acid (homo sapiens) (MNXM734214) = phosphatidate(2-) (MNXM1564049) + CoA (MNXM727276)
Not balanced or not checked.
Compounds:
- (9Z)-octadecenoyl-CoA (MNXM1364155; chebi:57387), C39H64N7O17P3S, charge -4, SMILES CCCCCCCC/C=C\CCCCCCCC(=O)SCCNC(=O)CCNC(=O)[C@H](O)C(C)(C)COP(=O)([O-])OP(=O)([O-])OC[C@H]1O[C@@H](N2C=NC3=C2N=CN=C3N)[C@H](O)[C@@H]1OP(=O)([O-])[O-]
- Lysophosphatidic acid (homo sapiens) (MNXM734214; biggM:alpa_hs), C21H41O7P, charge 0, SMILES CCCCCCCC/C=C\CCCCCCCC(=O)OCC(O)COP(=O)(O)O
- phosphatidate(2-) (MNXM1564049; vmhM:pa_hs), C5H5O8P*2, charge -2, SMILES [*]C(=O)OCC(COP(=O)([O-])[O-])OC([*])=O
- CoA (MNXM727276; chebi:57287), C21H32N7O16P3S, charge -4, SMILES CC(C)(COP(=O)([O-])OP(=O)([O-])OC[C@H]1O[C@@H](N2C=NC3=C2N=CN=C3N)[C@H](O)[C@@H]1OP(=O)([O-])[O-])[C@@H](O)C(=O)NCCC(=O)NCCS

The same reaction in each source database:
- VMH AGPAT3: Lysophosphatidic Acid + Octadecenoyl-CoA (n-C18:1CoA) => Coenzyme A + phosphatidate(2-)
